Reaction catalysed:
- 3-phenylpyruvate + H(+) = 2-phenylacetaldehyde + CO2
Rhea reactions: 3-phenylpyruvate + H(+) = 2-phenylacetaldehyde + CO2 (RHEA:14185)
Cofactors recorded on its proteins: Mg(2+) (4), thiamine diphosphate (4)
Pathways recorded on its proteins:
- Amino-acid degradation; Ehrlich pathway (4)
- Fermentation; ethanol fermentation (3)

Swiss-Prot proteins (4 in 1 organisms):
- Saccharomyces cerevisiae (strain ATCC 204508 / S288c) (Baker's yeast): ARO10 (Q06408), PDC1 (P06169), PDC5 (P16467), PDC6 (P26263)

This is EC 4.1.1.43, phenylpyruvate decarboxylase.
Other names: phenylpyruvate carboxy-lyase
Class: Lyases (EC 4.-.-.-) > Carbon-carbon lyases (EC 4.1.-.-) > Carboxy-lyases (EC 4.1.1.-)
Comments:
- Also acts on (indol-3-yl)pyruvate.
